# simple sugar transport system substrate-binding protein
KEGG ortholog K02058
Symbol: ABC.SS.S

Functional classification:
  KEGG Orthology (KO) > Brite Hierarchies > Protein families: signaling and cellular processes > Transporters
  Transporters > ABC transporters, prokaryotic type > Saccharide, polyol, and lipid transporters > Putative simple sugar transporter

Cross-references:
  COG: COG1879
  TC: 3.A.1.2
